Reaction: thymine (MNXM1369302) + 2'-deoxyinosine (MNXM935) = thymidine (MNXM420) + hypoxanthine (MNXM732487)
Mass and charge balanced.
Compounds:
- thymine (MNXM1369302; chebi:17821), C5H6N2O2, charge 0, SMILES CC1=CNC(=O)NC1=O
- 2'-deoxyinosine (MNXM935; chebi:28997), C10H12N4O4, charge 0, SMILES O=C1NC=NC2=C1N=CN2[C@H]1C[C@H](O)[C@@H](CO)O1
- thymidine (MNXM420; chebi:17748), C10H14N2O5, charge 0, SMILES CC1=CN([C@H]2C[C@H](O)[C@@H](CO)O2)C(=O)NC1=O
- hypoxanthine (MNXM732487; chebi:17368), C5H4N4O, charge 0, SMILES O=C1NC=NC2=C1NC=N2

The same reaction in each source database:
- MetaCyc: 2'-deoxyinosine + thymine <=> thymidine + hypoxanthine

Names: nucleoside deoxyribosyltransferase
EC numbers: 2.4.2.6 (nucleoside deoxyribosyltransferase)
Source identifiers: MetaCyc RXN-22630
MetaNetX MNXR199439
